Nickel (part 2 of 3)
Mus musculus, Comparative Toxicogenomics Database, MeSH D009532

- TNF protein promotes the reaction [[Zinc co-treated with Nickel co-treated with Cobalt co-treated with 1-Methyl-3-isobutylxanthine co-treated with Dexamethasone co-treated with INS1 protein] results in decreased expression of CXCL9 mRNA] (PMID 23503329)
- [Zinc co-treated with Nickel co-treated with Cobalt co-treated with 1-Methyl-3-isobutylxanthine co-treated with Dexamethasone co-treated with INS1 protein] results in decreased expression of CXCL9 mRNA (PMID 23503329)
- Melatonin affects the reaction [[SELENOM protein affects the susceptibility to Nickel] which affects the expression of CYBB mRNA] (PMID 36504304)
- [SELENOM protein affects the susceptibility to Nickel] which affects the expression of CYBB mRNA (PMID 36504304)
- [nickel chloride results in increased abundance of Nickel] which results in increased expression of DNM1L mRNA (PMID 36794572)
- [nickel chloride results in increased abundance of Nickel] which results in increased expression of DNM1L protein (PMID 36794572)
- EPAS1 protein affects the reaction [Nickel results in increased abundance of Nitric Oxide] (PMID 23788631)
- MT1 affects the reaction [Nickel affects the expression of FBXL12 mRNA] (PMID 16166738)
- MT2 affects the reaction [Nickel affects the expression of FBXL12 mRNA] (PMID 16166738)
- [nickel chloride results in increased abundance of Nickel] which results in increased expression of FIS1 mRNA (PMID 36794572)
- [nickel chloride results in increased abundance of Nickel] which results in increased expression of FIS1 protein (PMID 36794572)
- [nickel chloride results in increased abundance of Nickel] which results in increased expression of FUNDC1 mRNA (PMID 36794572)
- [nickel chloride results in increased abundance of Nickel] which results in increased expression of FUNDC1 protein (PMID 36794572)
- MT1 affects the reaction [Nickel affects the expression of GABARAPL2 mRNA] (PMID 16166738)
- MT2 affects the reaction [Nickel affects the expression of GABARAPL2 mRNA] (PMID 16166738)
- MT1 affects the reaction [Nickel affects the expression of GRPEL1 mRNA] (PMID 16166738)
- MT2 affects the reaction [Nickel affects the expression of GRPEL1 mRNA] (PMID 16166738)
- HDC affects the susceptibility to Nickel (PMID 19839048)
- HIF1A affects the susceptibility to Nickel (PMID 20881000)
- Celecoxib inhibits the reaction [Nickel results in increased expression of HK2 mRNA] (PMID 27452194)
- Dexamethasone inhibits the reaction [Nickel results in increased expression of HK2 mRNA] (PMID 27452194)
- Indomethacin inhibits the reaction [Nickel results in increased expression of HK2 mRNA] (PMID 27452194)
- [Particulate Matter co-treated with Nickel] results in increased expression of HMOX1 mRNA (PMID 23788629)
- HRH1 affects the susceptibility to Nickel (PMID 19839048)
- TNF protein promotes the reaction [[Zinc co-treated with Nickel co-treated with Cobalt co-treated with 1-Methyl-3-isobutylxanthine co-treated with Dexamethasone co-treated with INS1 protein] results in decreased expression of ICAM1 mRNA] (PMID 23503329)
- [Zinc co-treated with Nickel co-treated with Cobalt co-treated with 1-Methyl-3-isobutylxanthine co-treated with Dexamethasone co-treated with INS1 protein] results in decreased expression of ICAM1 mRNA (PMID 23503329)
- [TBX21 gene mutant form results in increased susceptibility to Nickel analog] which results in increased expression of IL13 protein (PMID 24499286)
- Melatonin affects the reaction [[SELENOM protein affects the susceptibility to Nickel] which affects the expression of IL18 mRNA] (PMID 36504304)
- Melatonin inhibits the reaction [Nickel results in increased expression of IL18 mRNA] (PMID 36504304)
- [SELENOM protein affects the susceptibility to Nickel] which affects the expression of IL18 mRNA (PMID 36504304)
- IL1B protein promotes the reaction [Nickel results in increased abundance of Nitric Oxide] (PMID 23788631)
- Melatonin affects the reaction [Nickel affects the reaction [SELENOM protein affects the expression of IL1B protein]] (PMID 36504304)
- Melatonin affects the reaction [[SELENOM protein affects the susceptibility to Nickel] which affects the expression of IL1B mRNA] (PMID 36504304)
- Melatonin inhibits the reaction [Nickel results in increased expression of IL1B mRNA] (PMID 36504304)
- Nickel affects the reaction [Melatonin affects the reaction [SELENOM protein affects the expression of IL1B protein]] (PMID 36504304)
- Nickel affects the reaction [SELENOM protein affects the expression of IL1B protein] (PMID 36504304)
- [Nickel co-treated with IL1B protein] results in increased expression of NOS2 mRNA (PMID 23788631)
- Nickel inhibits the reaction [Melatonin results in decreased expression of IL1B mRNA] (PMID 36504304)
- Nickel inhibits the reaction [Melatonin results in decreased expression of IL1B protein] (PMID 36504304)
- [SELENOM protein affects the susceptibility to Nickel] which affects the expression of IL1B mRNA (PMID 36504304)
- [Zinc co-treated with Nickel co-treated with Cobalt] affects the reaction [Dietary Fats affects the expression of IL6 mRNA] (PMID 23503329)
- TNF protein inhibits the reaction [[Zinc co-treated with Nickel co-treated with Cobalt co-treated with 1-Methyl-3-isobutylxanthine co-treated with Dexamethasone co-treated with INS1 protein] results in increased expression of MMP3 mRNA] (PMID 23503329)
- TNF protein inhibits the reaction [[Zinc co-treated with Nickel co-treated with Cobalt co-treated with 1-Methyl-3-isobutylxanthine co-treated with Dexamethasone co-treated with INS1 protein] results in increased expression of PF4 mRNA] (PMID 23503329)
- TNF protein promotes the reaction [[Zinc co-treated with Nickel co-treated with Cobalt co-treated with 1-Methyl-3-isobutylxanthine co-treated with Dexamethasone co-treated with INS1 protein] results in decreased expression of MMP13 mRNA] (PMID 23503329)
- TNF protein promotes the reaction [[Zinc co-treated with Nickel co-treated with Cobalt co-treated with 1-Methyl-3-isobutylxanthine co-treated with Dexamethasone co-treated with INS1 protein] results in decreased expression of MMP1A mRNA] (PMID 23503329)
- TNF protein promotes the reaction [[Zinc co-treated with Nickel co-treated with Cobalt co-treated with 1-Methyl-3-isobutylxanthine co-treated with Dexamethasone co-treated with INS1 protein] results in decreased expression of MMP9 mRNA] (PMID 23503329)
- TNF protein promotes the reaction [[Zinc co-treated with Nickel co-treated with Cobalt co-treated with 1-Methyl-3-isobutylxanthine co-treated with Dexamethasone co-treated with INS1 protein] results in decreased expression of VCAM1 mRNA] (PMID 23503329)
- [Zinc co-treated with Nickel co-treated with Cobalt co-treated with 1-Methyl-3-isobutylxanthine co-treated with Dexamethasone co-treated with INS1 protein] results in decreased expression of MMP13 mRNA (PMID 23503329)
- [Zinc co-treated with Nickel co-treated with Cobalt co-treated with 1-Methyl-3-isobutylxanthine co-treated with Dexamethasone co-treated with INS1 protein] results in decreased expression of MMP1A mRNA (PMID 23503329)
- [Zinc co-treated with Nickel co-treated with Cobalt co-treated with 1-Methyl-3-isobutylxanthine co-treated with Dexamethasone co-treated with INS1 protein] results in decreased expression of MMP9 mRNA (PMID 23503329)
- [Zinc co-treated with Nickel co-treated with Cobalt co-treated with 1-Methyl-3-isobutylxanthine co-treated with Dexamethasone co-treated with INS1 protein] results in decreased expression of VCAM1 mRNA (PMID 23503329)
- [Zinc co-treated with Nickel co-treated with Cobalt co-treated with 1-Methyl-3-isobutylxanthine co-treated with Dexamethasone co-treated with INS1 protein] results in increased expression of MMP3 mRNA (PMID 23503329)
- [Zinc co-treated with Nickel co-treated with Cobalt co-treated with 1-Methyl-3-isobutylxanthine co-treated with Dexamethasone co-treated with INS1 protein] results in increased expression of PF4 mRNA (PMID 23503329)
- MT1 affects the reaction [Nickel affects the expression of IPO4 mRNA] (PMID 16166738)
- MT2 affects the reaction [Nickel affects the expression of IPO4 mRNA] (PMID 16166738)
- [Copper co-treated with Lead co-treated with Cadmium co-treated with Zinc co-treated with Mercury co-treated with Chromium co-treated with Manganese co-treated with Nickel] results in increased expression of JUN protein (PMID 28035397)
- Celecoxib inhibits the reaction [Nickel results in increased expression of LDHA mRNA] (PMID 27452194)
- Dexamethasone inhibits the reaction [Nickel results in increased expression of LDHA mRNA] (PMID 27452194)
- Indomethacin inhibits the reaction [Nickel results in increased expression of LDHA mRNA] (PMID 27452194)
- 2-(4-morpholinyl)-8-phenyl-4H-1-benzopyran-4-one inhibits the reaction [Melatonin inhibits the reaction [[nickel chloride results in increased abundance of Nickel] which results in increased expression of MAP1LC3A mRNA]] (PMID 35568058)
- 2-(4-morpholinyl)-8-phenyl-4H-1-benzopyran-4-one promotes the reaction [[nickel chloride results in increased abundance of Nickel] which results in increased expression of MAP1LC3A mRNA] (PMID 35568058)
- Melatonin inhibits the reaction [[nickel chloride results in increased abundance of Nickel] which results in increased expression of MAP1LC3A mRNA] (PMID 35568058)
- [nickel chloride results in increased abundance of Nickel] which results in increased expression of MAP1LC3A mRNA (PMID 35568058)
- MT1 affects the reaction [Nickel affects the expression of MARCHF2 mRNA] (PMID 16166738)
- MT2 affects the reaction [Nickel affects the expression of MARCHF2 mRNA] (PMID 16166738)
- [nickel chloride results in increased abundance of Nickel] which results in decreased expression of MFN1 mRNA (PMID 36794572)
- [nickel chloride results in increased abundance of Nickel] which results in decreased expression of MFN2 mRNA (PMID 36794572)
- [nickel chloride results in increased abundance of Nickel] which results in decreased expression of MFN2 protein (PMID 36794572)
- MT1 affects the reaction [Nickel affects the expression of MRPS18A mRNA] (PMID 16166738)
- MT2 affects the reaction [Nickel affects the expression of MRPS18A mRNA] (PMID 16166738)
- MT1 affects the reaction [Nickel affects the expression of PEX13 mRNA] (PMID 16166738)
- MT1 affects the reaction [Nickel affects the expression of PSMB7 mRNA] (PMID 16166738)
- MT1 affects the reaction [Nickel affects the expression of RAB32 mRNA] (PMID 16166738)
- MT1 affects the reaction [Nickel affects the expression of RNF114 mRNA] (PMID 16166738)
- MT1 affects the reaction [Nickel affects the expression of RNF11 mRNA] (PMID 16166738)
- MT1 affects the reaction [Nickel affects the expression of RNF13 mRNA] (PMID 16166738)
- MT1 affects the reaction [Nickel affects the expression of RNF19A mRNA] (PMID 16166738)
- MT1 affects the reaction [Nickel affects the expression of RPL15 mRNA] (PMID 16166738)
- MT1 affects the reaction [Nickel affects the expression of RPL19 mRNA] (PMID 16166738)
- MT1 affects the reaction [Nickel affects the expression of RPL29 mRNA] (PMID 16166738)
- MT1 affects the reaction [Nickel affects the expression of RPL35 mRNA] (PMID 16166738)
- MT1 affects the reaction [Nickel affects the expression of RPL36A mRNA] (PMID 16166738)
- MT1 affects the reaction [Nickel affects the expression of RPL4 mRNA] (PMID 16166738)
- MT1 affects the reaction [Nickel affects the expression of RPLP0 mRNA] (PMID 16166738)
- MT1 affects the reaction [Nickel affects the expression of RPS14 mRNA] (PMID 16166738)
- MT1 affects the reaction [Nickel affects the expression of RPS3 mRNA] (PMID 16166738)
- MT1 affects the reaction [Nickel affects the expression of RPS7 mRNA] (PMID 16166738)
- MT1 affects the reaction [Nickel affects the expression of SKP2 mRNA] (PMID 16166738)
- MT1 affects the reaction [Nickel affects the expression of SMURF2 mRNA] (PMID 16166738)
- MT1 affects the reaction [Nickel affects the expression of SNX12 mRNA] (PMID 16166738)
- MT1 affects the reaction [Nickel affects the expression of SNX1 mRNA] (PMID 16166738)
- MT1 affects the reaction [Nickel affects the expression of STX6 mRNA] (PMID 16166738)
- MT1 affects the reaction [Nickel affects the expression of UBB mRNA] (PMID 16166738)
- MT1 affects the reaction [Nickel affects the expression of VPS16 mRNA] (PMID 16166738)
- MT1 affects the reaction [Nickel affects the expression of VPS35 mRNA] (PMID 16166738)
- MT1 affects the reaction [Nickel affects the expression of YWHAB mRNA] (PMID 16166738)
- MT1 affects the reaction [Nickel affects the expression of ZBTB22 mRNA] (PMID 16166738)
- MT1 gene mutant form results in increased susceptibility to Nickel (PMID 16166738)
- MT1 protein results in decreased susceptibility to Nickel (PMID 16166738)
- SFTPB protein affects the reaction [Nickel results in decreased expression of MT1 mRNA] (PMID 16166738)
- MT2 affects the reaction [Nickel affects the expression of PEX13 mRNA] (PMID 16166738)
- MT2 affects the reaction [Nickel affects the expression of PSMB7 mRNA] (PMID 16166738)
- MT2 affects the reaction [Nickel affects the expression of RAB32 mRNA] (PMID 16166738)
- MT2 affects the reaction [Nickel affects the expression of RNF114 mRNA] (PMID 16166738)
- MT2 affects the reaction [Nickel affects the expression of RNF11 mRNA] (PMID 16166738)
- MT2 affects the reaction [Nickel affects the expression of RNF13 mRNA] (PMID 16166738)
- MT2 affects the reaction [Nickel affects the expression of RNF19A mRNA] (PMID 16166738)
- MT2 affects the reaction [Nickel affects the expression of RPL15 mRNA] (PMID 16166738)
- MT2 affects the reaction [Nickel affects the expression of RPL19 mRNA] (PMID 16166738)
- MT2 affects the reaction [Nickel affects the expression of RPL29 mRNA] (PMID 16166738)
- MT2 affects the reaction [Nickel affects the expression of RPL35 mRNA] (PMID 16166738)
- MT2 affects the reaction [Nickel affects the expression of RPL36A mRNA] (PMID 16166738)
- MT2 affects the reaction [Nickel affects the expression of RPL4 mRNA] (PMID 16166738)
- MT2 affects the reaction [Nickel affects the expression of RPLP0 mRNA] (PMID 16166738)
- MT2 affects the reaction [Nickel affects the expression of RPS14 mRNA] (PMID 16166738)
- MT2 affects the reaction [Nickel affects the expression of RPS3 mRNA] (PMID 16166738)
- MT2 affects the reaction [Nickel affects the expression of RPS7 mRNA] (PMID 16166738)
- MT2 affects the reaction [Nickel affects the expression of SKP2 mRNA] (PMID 16166738)
- MT2 affects the reaction [Nickel affects the expression of SMURF2 mRNA] (PMID 16166738)
- MT2 affects the reaction [Nickel affects the expression of SNX12 mRNA] (PMID 16166738)
- MT2 affects the reaction [Nickel affects the expression of SNX1 mRNA] (PMID 16166738)
- MT2 affects the reaction [Nickel affects the expression of STX6 mRNA] (PMID 16166738)
- MT2 affects the reaction [Nickel affects the expression of UBB mRNA] (PMID 16166738)
- MT2 affects the reaction [Nickel affects the expression of VPS16 mRNA] (PMID 16166738)
- MT2 affects the reaction [Nickel affects the expression of VPS35 mRNA] (PMID 16166738)
- MT2 affects the reaction [Nickel affects the expression of YWHAB mRNA] (PMID 16166738)
- MT2 affects the reaction [Nickel affects the expression of ZBTB22 mRNA] (PMID 16166738)
- MT2 gene mutant form results in increased susceptibility to Nickel (PMID 16166738)
- MT2 protein results in decreased susceptibility to Nickel (PMID 16166738)
- SFTPB protein affects the reaction [Nickel results in decreased expression of MT2 mRNA] (PMID 16166738)
- 2-(4-morpholinyl)-8-phenyl-4H-1-benzopyran-4-one inhibits the reaction [Melatonin inhibits the reaction [[nickel chloride results in increased abundance of Nickel] which results in decreased expression of MTOR mRNA]] (PMID 35568058)
- 2-(4-morpholinyl)-8-phenyl-4H-1-benzopyran-4-one inhibits the reaction [Melatonin inhibits the reaction [[nickel chloride results in increased abundance of Nickel] which results in decreased phosphorylation of MTOR protein]] (PMID 35568058)
- 2-(4-morpholinyl)-8-phenyl-4H-1-benzopyran-4-one promotes the reaction [[nickel chloride results in increased abundance of Nickel] which results in decreased expression of MTOR mRNA] (PMID 35568058)
- 2-(4-morpholinyl)-8-phenyl-4H-1-benzopyran-4-one promotes the reaction [[nickel chloride results in increased abundance of Nickel] which results in decreased phosphorylation of MTOR protein] (PMID 35568058)
- Melatonin inhibits the reaction [[nickel chloride results in increased abundance of Nickel] which results in decreased expression of MTOR mRNA] (PMID 35568058)
- Melatonin inhibits the reaction [[nickel chloride results in increased abundance of Nickel] which results in decreased phosphorylation of MTOR protein] (PMID 35568058)
- [nickel chloride results in increased abundance of Nickel] which results in decreased expression of MTOR mRNA (PMID 35568058)
- [nickel chloride results in increased abundance of Nickel] which results in decreased phosphorylation of MTOR protein (PMID 35568058)
- [TBX21 gene mutant form results in increased susceptibility to Nickel analog] which results in increased expression of MUC5AC mRNA (PMID 24499286)
- [TBX21 gene mutant form results in increased susceptibility to Nickel analog] which results in increased expression of MUC5B mRNA (PMID 24499286)
- [Nickel co-treated with NGF protein] results in increased expression of SLC1A5 mRNA (PMID 20600679)
- Melatonin affects the reaction [[SELENOM protein affects the susceptibility to Nickel] which affects the expression of NLRP3 mRNA] (PMID 36504304)
- Melatonin affects the reaction [[SELENOM protein affects the susceptibility to Nickel] which affects the expression of NLRP3 protein] (PMID 36504304)
- [Nickel co-treated with Melatonin] results in decreased expression of NLRP3 protein (PMID 36504304)
- Nickel inhibits the reaction [Melatonin results in decreased expression of NLRP3 mRNA] (PMID 36504304)
- [SELENOM protein affects the susceptibility to Nickel] which affects the expression of NLRP3 mRNA (PMID 36504304)
- [SELENOM protein affects the susceptibility to Nickel] which affects the expression of NLRP3 protein (PMID 36504304)
- Nickel promotes the reaction [Particulate Matter results in decreased phosphorylation of NOS3 protein] (PMID 23788629)
- [Particulate Matter co-treated with Nickel] results in decreased expression of [NOS3 protein binds to NOS3 protein] (PMID 23788629)
- Particulate Matter promotes the reaction [Nickel results in decreased expression of [NOS3 protein binds to NOS3 protein]] (PMID 23788629)
- [nickel chloride results in increased abundance of Nickel] which results in decreased expression of NRF1 mRNA (PMID 36794572)
- 2-(4-morpholinyl)-8-phenyl-4H-1-benzopyran-4-one inhibits the reaction [Melatonin inhibits the reaction [[nickel chloride results in increased abundance of Nickel] which results in decreased expression of PIK3R1 mRNA]] (PMID 35568058)
- 2-(4-morpholinyl)-8-phenyl-4H-1-benzopyran-4-one promotes the reaction [[nickel chloride results in increased abundance of Nickel] which results in decreased expression of PIK3R1 mRNA] (PMID 35568058)
- Melatonin inhibits the reaction [[nickel chloride results in increased abundance of Nickel] which results in decreased expression of PIK3R1 mRNA] (PMID 35568058)
- [nickel chloride results in increased abundance of Nickel] which results in decreased expression of PIK3R1 mRNA (PMID 35568058)
- [nickel chloride results in increased abundance of Nickel] which affects the expression of and affects the localization of PINK1 protein (PMID 36794572)
- [nickel chloride results in increased abundance of Nickel] which results in decreased expression of PPARGC1A mRNA (PMID 36794572)
- [nickel chloride results in increased abundance of Nickel] which results in decreased expression of PPARGC1A protein (PMID 36794572)
- [nickel chloride results in increased abundance of Nickel] which affects the expression of and affects the localization of PRKN protein (PMID 36794572)
- Nickel inhibits the reaction [PRNP protein binds to PRNP protein] (PMID 16595185)
- Dexamethasone inhibits the reaction [Nickel results in increased expression of PTGS2 mRNA] (PMID 19839048)
- SB 203580 inhibits the reaction [Nickel results in increased expression of PTGS2 mRNA] (PMID 19839048)
- Melatonin affects the reaction [[SELENOM protein affects the susceptibility to Nickel] which affects the expression of PYCARD mRNA] (PMID 36504304)
- Melatonin affects the reaction [[SELENOM protein affects the susceptibility to Nickel] which affects the expression of PYCARD protein] (PMID 36504304)
